nonaprenyl diphosphate biosynthesis I

Source: MetaCyc pathway diagram

Processes:
1. 7 IPP + geranyl diphosphate => 7 diphosphate + all-trans-nonaprenyl diphosphate
   catalysed by: SdsA

Identifier: PWY-5805
